A drug

[Properties]
* Formula: C24H30N2O3
* Exact mass: 394.2256
* Mol weight: 394.51

[Efficacy]
* Analgesic (narcotic), Opioid receptor agonist

[Targets]
* OPRM1

[Pathways of the targets]
* Neuroactive ligand-receptor interaction (hsa04080)

[Class]
* Neuropsychiatric agent
* DG01564  Opioid receptor agonist
* DG01563  mu-Opioid receptor agonist
* Analgesic
* DG01984  Opioid analgesics

The drug described above: Carfentanil (INN)
KEGG drug D07620

[Classification]
* Drug groups > Neuropsychiatric agent > DG01564  Opioid receptor agonist > DG01563  mu-Opioid receptor agonist > DG01339  Carfentanil
* Drug groups > Analgesic > DG01984  Opioid analgesics > DG01339  Carfentanil
* Target-based classification of drugs > G Protein-coupled receptors > Rhodopsin family > Opioid > OPRM1
* Narcotics and psychotropics in Japan [br08308.html] > Narcotics by Cabinet Order Article 1 (163 substances)

[Comment]
* Phenylpiperidine derivative
* Chemical structure group: DG01339

[Cross-references]
* CAS: 59708-52-0
* PubChem: 96024451
* ChEBI: 61084
* PDB-CCD: 84K[PDBj]
* LigandBox: D07620
* J-GLOBAL: J18.086F
